L-arginine degradation VI (arginase 2 pathway) (MetaCyc pathway)

6 reactions in ModelSEED biochemistry, ordered through shared intermediates.

1. H2O + L-Arginine => Ornithine + Urea
  L-Arginine amidinohydrolase, rxn00394; EC 3.5.3.1
2. 2-Oxoglutarate + Ornithine <=> L-Glutamate + L-Glutamate5-semialdehyde
  L-Ornithine:2-oxo-acid aminotransferase, rxn00467; EC 2.6.1.13
3. L-Glutamate5-semialdehyde <=> H2O + H+ + 1-Pyrroline-5-carboxylate
  R03314, rxn02374
4. NADH + 2 H+ + 1-Pyrroline-5-carboxylate => NAD + L-Proline
  L-Proline:NAD+ 5-oxidoreductase, rxn00929; EC 1.5.1.2; dG'0 -5.7 +/- 2.1 kcal/mol (dGPredictor)
5. L-Proline + NAD-P-OR-NOP <=> 2 H+ + 1-Pyrroline-5-carboxylate + NADH-P-OR-NOP
  proline oxidase, rxn20650; EC 1.5.1.2
6. NADPH + 2 H+ + 1-Pyrroline-5-carboxylate => NADP + L-Proline
  L-Proline:NADP+ 5-oxidoreductase, rxn00931; EC 1.5.1.2; dG'0 -6.0 +/- 0.0 kcal/mol (openTECR)

Classes: L-proline Biosynthesis; L-arginine Degradation; Proteinogenic Amino Acid Biosynthesis; Amino Acid Biosynthesis; Proteinogenic Amino Acid Degradation; Amino Acid Degradation; Degradation/Utilization/Assimilation

Contains: L-arginine degradation VII (arginase 3 pathway)